Reaction: K+ <-> K+ (SABIO-RK)

Arabidopsis thaliana: enzyme, CHX13 (O22920). Source: AtCHX13 is a plasma membrane K+ transporter (PMID 18676662).
  K+ => K+; rate law Michaelis-Menten; recombinant; pH 5; Km(K+) 0.0001364 M, concentration(K+) 1e-05 to 0.0002 M, Vmax 4.025e-12 mol/s
  K+ => K+; rate law Michaelis-Menten; recombinant; pH 5; concentration(K+) 0 to 0.0005 M, Vmax 5.242e-11 mol s^-1 g^-1, Km(K+) 0.000196 M
Halomonas elongata: enzyme, trkI (Q6T3V6). Source: Potassium transport in a halophilic member of the bacteria domain: identification and characterization of the K+ uptake systems TrkH and TrkI from Halomonas elongata DSM 2581T (PMID 15659681).
  K+ => K+
Halomonas elongata: enzyme, trkH (Q6T3V7). Source: Potassium transport in a halophilic member of the bacteria domain: identification and characterization of the K+ uptake systems TrkH and TrkI from Halomonas elongata DSM 2581T (PMID 15659681).
  K+ => K+
  K+ => K+; rate law Michaelis-Menten; Km(K+) 0.00118 M, Vmax 2.833e-06 mol s^-1 g^-1
Oryza sativa: enzyme. Source: Inventory and functional characterization of the HAK potassium transporters of rice (PMID 12376644).
  K+ => K+; tissue root; inhibited by NH4+
Oryza sativa:
  K+ => K+; rate law Michaelis-Menten; 28 °C; Vmax 5.333e-08 mol s^-1 g^-1, Km(K+) 1.1e-05 to 1.8e-05 M
  K+ => K+; rate law Michaelis-Menten; recombinant; 28 °C; Vmax 1.667e-07 mol s^-1 g^-1, Km(K+) 6e-06 ± 1e-06 M
  K+ => K+; rate law Inhibition; recombinant; 28 °C; Ki(Na+) 0.005 M
Vibrio alginolyticus: enzyme, ktrA (O87952), ktrB (O87953). Source: All four putative selectivity filter glycine residues in KtrB are essential for high affinity and selective K+ uptake by the KtrAB system from Vibrio alginolyticus (PMID 16210320).
  K+ => K+
Vibrio alginolyticus: enzyme, ktrB (O87953). Source: All four putative selectivity filter glycine residues in KtrB are essential for high affinity and selective K+ uptake by the KtrAB system from Vibrio alginolyticus (PMID 16210320).
  K+ => K+